Nucleoside-triphosphatase rdgB (rdgB, b2954, UniProt P52061); also called Nucleoside triphosphate phosphohydrolase, NTPase

Organism: Escherichia coli K-12 MG1655
EC: 3.6.1.66
Location: Cytoplasmic
General function: Involved in hydrolase activity
Specific function: Hydrolyzes O6 atom-containing purine bases deoxyinosine triphosphate (dITP) and xanthosine triphosphate (XTP) as well as 2'-deoxy-N-6-hydroxylaminopurine triposphate (dHAPTP) to nucleotide monophosphate and pyrophosphate. Probably excludes non- standard purines from DNA precursor pool, preventing thus incorporation into DNA and avoiding chromosomal lesions

Reactions
Nucleoside triphosphate + Water <=> NDP + Phosphate
A nucleoside triphosphate + Water => a nucleotide + Pyrophosphate

Metabolites
2'-Deoxyguanosine 5'-monophosphate; 2'-Deoxyinosine triphosphate; Deoxyuridine triphosphate; dGTP; DIMP; dUMP; Guanosine monophosphate; Guanosine triphosphate; Hydrogen ion; Inosine triphosphate; Inosinic acid; Pyrophosphate; Uridine 5'-monophosphate; Uridine triphosphate; Water; Xanthosine 5-triphosphate; Xanthylic acid

Gene Ontology
Function: catalytic activity; hydrolase activity; hydrolase activity, acting on acid anhydrides; hydrolase activity, acting on acid anhydrides, in phosphorus-containing anhydrides; nucleoside-triphosphatase activity; pyrophosphatase activity

References
PMID 9278503, PMID 17090528, PMID 12297000, PMID 16738553